# VIPR1
Type: protein
Organism: Homo sapiens
Identifier: P32241
Protein name: Vasoactive intestinal polypeptide receptor 1

Curated causal relations that act on it:
1. ADCYAP1 (Pituitary adenylate cyclase-activating polypeptide) up-regulates VIPR1 by binding.
  Evidence (PMID 11897681; Homo sapiens): Pacap binds to a pacap-specific receptor (pac1) and to vpac receptors (vpac1 and vpac2), which share high affinity for vasoactive intestinal polypeptide (vip).
2. VIP (VIP peptides) up-regulates VIPR1 by binding.
  Evidence (PMID 11897681; Homo sapiens): Pacap binds to a pacap-specific receptor (pac1) and to vpac receptors (vpac1 and vpac2), which share high affinity for vasoactive intestinal polypeptide (vip).